COL4A2 (collagen, type IV, alpha 2)
Signalling relations curated in SPIKE. Organism: Homo sapiens.

- Member of: Collagen-IV (family)
- Upstream: MIR29C inhibits (-) COL4A2 [Sengupta 2008, PMID 18390668]
- Upstream: MIR29A inhibits (-) COL4A2 by mrna stability [Du 2010, PMID 20067797]
- Interacts with: ATF7IP (Y2H) [PMID 15231748]; FBLN2 (IP) [PMID 16713569]; SKIL (Y2H) [PMID 15231748]; TENT5A (IP) [PMID 15231748, 16713569]; MATN2 (IP) [PMID 16713569]